SPIC (Spi-C transcription factor)
Homo sapiens, TRRUST v2

Content: regulatory links found by sentence-based text mining and checked by hand

Activated targets (1):
- IL4 (interleukin 4): PMID 16647686
